Type: small molecule
Organism: Homo sapiens

Curated causal relations that act on it:
LRAT (Lecithin retinol acyltransferase) up-regulates the quantity of [this small molecule] by chemical modification.
  Evidence (PMID 18093970; Mus musculus): We investigated the role of retinyl ester formation catalyzed by lecithin:retinol acyltransferase (LRAT) in regulating retinoid homeostasis during embryogenesis

retinol (small molecule) up-regulates the quantity of [this small molecule] as its precursor.
  Evidence (PMID 18093970; Mus musculus): We investigated the role of retinyl ester formation catalyzed by lecithin:retinol acyltransferase (LRAT) in regulating retinoid homeostasis during embryogenesis

Regulated entity: all-trans-retinyl ester
Identifier: CHEBI:63410